Organism: Homo sapiens
Source: DisGeNet, disease

Members (32):
- AFF4, AGT, APOE, APP, BCHE, CDK5R1, COMT, CRH, DRD2, DRD3, EIF2S1, EPO, FGF14, FMR1, FOSB, GSK3B, IGF2, MAOA, MAPT, MET, OTC, OXTR, PSEN1, PTGS2, RAB40AL, SLC1A1, SLC4A10, SLC6A4, SMAD4, TSC1, VIP, ZNF41

Category: Cognition Disorders